Text mining of the figure suggests these Homo sapiens genes: RAF1, ELK1, BTK, PC, GRK2, CSK, GSK3B

Caption: Gαqsignaling pathway generated by IPA. The AGTR1, CCKBR, FFAR1, HCRTR2, OXGR1, and OXTR genes were associated with Gαqsignaling. RGS, regulators of G protein signaling; c-RAF, RAF proto-oncogene serine/threonine-protein kinase; MEK 1/2, mitogen-activated kinases 1 and 2; ERK 1/2, extracellular signal-regulated kinase; PIP2, phosphatidylinositol biphosphate; IP3, inositol triphosphate; DAG, diacylglycerol; PKC, protein kinase C; PLD, phospholipase D; PA, phosphatidic acidic; PC, phosphatidylcholine; CALM, clathrin assembly lymphoid myeloid leukemia protein; NFATc, nuclear factor-activated T cells, cytoplasmic; PYK2, Tau tyrosine kinase; PI3K, phosphatidylinositol 3-kinase; AKT, protein kinase B; IKK, IκB kinase; NF-κB, nuclear factor kappa-light-chain enhancer of activated B cells; RhoGEF, Rho guanine nucleotide exchange factor; ROCK, Rho-associated protein kinase; CSK, tyrosine protein kinase; GSK3β, glycogen synthase kinase-3β; PLCβ, phospholipase Cβ; BTK, Bruton tyrosine kinase.
Paper: G-Protein-Coupled Receptor and Ion Channel Genes Used by Influenza Virus for Replication. Nichole Orr-Burks, et al. J Virol. 2021 May;95(9):e02410-20. PMC8104092, F7
Pathway figure: G-Protein-Coupled Receptor and Ion Channel Genes Used by Influenza Virus for Replication
